Phenylacetic acid <=> 4-Hydroxyphenylacetate
KEGG reaction R06790

Equation:
Phenylacetic acid <=> 4-Hydroxyphenylacetate

Compounds:
- 4-Hydroxyphenylacetate (C00642, C8H8O3)
- Phenylacetic acid (C07086, C8H8O2)

Substrate-product pairs:
- 4-Hydroxyphenylacetate / Phenylacetic acid (RC00490)

Pathways:
- Phenylalanine metabolism (map00360)

Comment:
- unclear reaction
